starch biosynthesis

Organism: Mus musculus
Source: MouseCyc (gene list; steps from MetaCyc)

Reactions in order:
1. β-D-fructofuranose 6-phosphate <=> α-D-glucose 6-phosphate (EC 5.3.1.9; PGLUCISOM-RXN)
2. D-glucopyranose 6-phosphate <=> α-D-glucopyranose 1-phosphate (EC 5.4.2.2; PHOSPHOGLUCMUT-RXN)
3. H+ + α-D-glucopyranose 1-phosphate + ATP => ADP-α-D-glucose + diphosphate (EC 2.7.7.27; GLUC1PADENYLTRANS-RXN)
4. ADP-α-D-glucose + a (1→4)-α-D-glucan => ADP + a (1→4)-α-D-glucan (EC 2.4.1.21; GLYCOGENSYN-RXN)
5. a (1→4)-α-D-glucan => a (1,6)-α-D-glucosyl-(1,4)-α-glucan (EC 2.4.1.18; RXN-14371)
6. n (1,6)-α-D-glucosyl-(1,4)-α-glucan + n H2O => n maltooligosaccharide + n (1,6)-α-D-glucosyl-(1,4)-α-glucan (EC 3.2.1.68; RXN-14380)
7. n (1,6)-α-D-glucosyl-(1,4)-α-glucan => n amylopectin (RXN-14374; location: chloroplast stroma)
8. ADP-α-D-glucose + n (1→4)-α-D-glucan => ADP + n α-amylose (EC 2.4.1.242; RXN-14378)
   follows step 4
9. n α-amylose => n amylopectin (EC 2.4.1.18; RXN-14372)
10. n amylopectin + α-amylose => n starch (RXN-14373)
   follows step 8, 7

Genes (7): Gpi1, Pgm1, Pgm2l1, Pgm2, Pgm3, Pgm5, Gbe1

Identifier: PWY-622
Pathway class: Glycogen and Starch Biosynthesis
Linked pathways: 3-phospho-D-glycerate -> Calvin-Benson-Bassham cycle; β-D-fructofuranose 6-phosphate -> Calvin-Benson-Bassham cycle; starch -> starch degradation II
Expected taxonomic range: Rhodophyta; Cyanobacteriota; Viridiplantae
Key reactions: starch branching enzyme; granule-bound starch synthase I
References: PMID 14502990, 21220783, 9730163, 15743447, 18400487, 12175798, 10229577, 12239416, 15695453, 21185717, 12179957, 23393426, 10929100, 18815382, 11208806, 15173560, 20192737

Summary (from the reference record of this pathway):
General Background

Starch and glycogen, megadalton-sized glucose polymers, are the major reservoir of readily available energy and carbon compounds in most living organisms, ranging from archaea, eubacteria and yeasts, up to higher eukaryotes including plants and animals [PMID 20192737, 21185717]. Only parasites seem to lack enzymes for the metabolism of these compounds [PMID 12175798].

The structure of starch in higher plants differs from that of its counterpart a glycogen in animals and bacteria. Starch is a complex α-glucan that can be very difficult to adequately describe. Starch contains at least two different major sub-classes of α-glucans: amylose and amylopectin. Amylose contains up to several thousand α-glucosyl units linked almost exclusively in α(1->4) linkage with very few branches of α(1->6) linkage. Amylopectin, on the other hand is a much more branched molecule with many α(1->6) linkages and contains up to several million glucosyl residues. At least twelve different types of starch with different branching patterns and chain lengths have been reported [Robyt13]. To further complicate the situation, starch can appears in different crystalline and soluble forms which are difficult to define and depict using standard chemical structures.

It has been reported that cyanobacteria synthesize glycogen while red algae produce floridean-starch with structure that is intermediate between starch and glycogen, and that green algae accumulate amylopectin-like polysaccharides. However, some cyanobacteria (classified into group 5 by Honda et al [PMID 10229577] have distinct α-polyglucans (which were designated as semi-amylopectin), making them a transition point between glycogen and starch biosynthesis [PMID 15695453].

About This Pathway

Starch is synthesized in plastids, including chloroplasts in photosynthetic tissues and amyloplasts in non-photosynthetic tissues such as seeds, roots, and tubers. Starch synthesized in chloroplasts of photosynthetic tissues is degraded to maltose and glucose during the dark period (see starch degradation II). These sugars are exported to the cytosol and used in sucrose synthesis. Sucrose can be readily transported to non-photosynthetic tissues to support plant growth or for starch synthesis in amyloplasts.

The starch biosynthesis pathway depicted here includes both chloroplast and amyloplast pathways. The starting point for the chloroplast pathway is fructose-6-phosphate, a product of photosynthetic carbon fixation. The starting point for amyloplast pathway is glucose-1-phosphate, a product of sucrose degradation. Studies from potato, pea, and maize indicate that glucose-6-phosphate, in addition to glucose-1-phosphate, can be imported into the amyloplast and can serve as the starting point for starch biosynthesis [PMID 10929100].

The role of plastidial α-phosphorylase enzymes ( 2.4.1.1) in starch biosynthesis remain controversial and may differ between species [PMID 23393426]. For example, mutations in the PHS1 gene of Arabidopsis have no effect on starch biosynthesis [PMID 15173560].

Following the initial production of ADP-α-D-glucose, starch biosynthesis appears to involve reactions catalyzed by at least three classes of enzymes, i.e. starch synthases, starch branching enzymes and starch debranching enzymes [Ball09a]. However, the exact steps involved and the order in which they are required for the formation of different types of starch may differ between species and even between different types of cells within the same species [PMID 15743447].

There is also evidence that Chlamydomonas reinhardtii might involve an additional enzyme in starch biosynthesis, namely, a disproportionating enzyme, DPE1. However the corresponding enzyme, DPE1 in Arabidopsis has been shown to play a part in starch degradation instead [PMID 23393426].

Developing a better understanding of starch biosynthesis and its regulation is an active area of research.
